TRNA-queuosine biosynthesis in Chlamydia abortus (strain DSM 27085 / S26/3) (Chlamydophila abortus)

Class: tRNA modification

Member: Queuine tRNA-ribosyltransferase, gene tgt (CAB559), UniProt Q5L5T1, EC 2.4.2.29
  7-aminomethyl-7-carbaguanine + guanosine(34) in tRNA = 7-aminomethyl-7-carbaguanosine(34) in tRNA + guanine [RHEA:24104]
  Cofactors: Zn(2+)
  Evidence for the pathway: by sequence model
